# lucitanib
Type: synthetic organic

Targets:
- fibroblast growth factor receptor 1 [FGFR1] (inhibitor, inhibition; pIC50 8.1; human; PMID 22304225)
- fms related receptor tyrosine kinase 1 [FLT1] (inhibitor, inhibition; pIC50 7.9; human; PMID 22304225)
- kinase insert domain receptor [KDR] (inhibitor, inhibition; pIC50 8.4; human; PMID 22304225)
- KIT proto-oncogene, receptor tyrosine kinase [KIT] (inhibitor, inhibition; pIC50 6.3; human; PMID 22304225)
- platelet derived growth factor receptor alpha [PDGFRA] (inhibitor, inhibition; pIC50 7.9; human; PMID 22304225)
- platelet derived growth factor receptor beta [PDGFRB] (inhibitor, inhibition; pIC50 8.1; human; PMID 22304225)
- ret proto-oncogene [RET] (inhibitor, inhibition; pIC50 6.7; human; PMID 22304225)